Melatonin promotes the growth and development of lambs by increasing growth hormone and testosterone, targeting on apoptosis signaling pathway and intestinal microflora
Melatonin promotes the growth and development of lambs by increasing growth hormone and testosterone, targeting on apoptosis signaling pathway and intestinal microflora. Wenkui Ma, et al. Front Endocrinol (Lausanne). 2022;13:966120. PMC9439620, F12

Schematic diagram of melatonin promoting growth and development of lambs.

Text mining of the figure suggests these Homo sapiens genes: TNF, TP53
